Pltp (MGI:MGI:103151)
GO-CAM causal activity model. Organism: Mus musculus.

Annotated activities:
- Pltp acts causally upstream of or within vitamin E biosynthetic process (occurs in cauda epididymis) [PMID 16467369]
- Pltp acts causally upstream of or within flagellated sperm motility [PMID 16467369]
- Pltp acts causally upstream of or within vitamin E biosynthetic process (occurs in caput epididymis) [PMID 16467369]
- Pltp acts causally upstream of or within vitamin E biosynthetic process (occurs in germ cell of testis) [PMID 16467369]